Organism: Homo sapiens

Complexes listed under this subunit:
1. [this subunit] x2 [PDB; PDB:3fa2, PDB:2r1z, PDB:6m14, PDB:3c5r, PDB:2nte]

Subunit: BARD1